Ligand: SDC4
Organism: Homo sapiens
Protein name: Syndecan-4

Receptors in cell-cell communication lists:
1. ADAM12 (Disintegrin and metalloproteinase domain-containing protein 12): listed by Baccin 2019 (via LIANA), Cellinker (via LIANA), NicheNet v2; most lists have ligand and receptor the other way round